RHEA:10600: prostaglandin-D synthase

Enzyme classification: EC 5.3.99.2, prostaglandin-D synthase
Equation: prostaglandin H2 = prostaglandin D2
Left side:
- prostaglandin H2 [prostaglandin H2(1−)]: CHEBI:57405; formula C20H31O5, charge -1; SMILES CCCCC[C@H](O)/C=C/[C@@H]1[C@@H](C/C=C\CCCC(=O)[O-])[C@@H]2C[C@H]1OO2
Right side:
- prostaglandin D2 [prostaglandin D2(1−)]: CHEBI:57406; formula C20H31O5, charge -1; SMILES CCCCC[C@H](O)/C=C/[C@H]1C(=O)C[C@H](O)[C@@H]1C/C=C\CCCC(=O)[O-]
Reaction SMILES (left to right): CCCCC[C@H](O)/C=C/[C@@H]1[C@@H](C/C=C\CCCC(=O)[O-])[C@@H]2C[C@H]1OO2>>CCCCC[C@H](O)/C=C/[C@H]1C(=O)C[C@H](O)[C@@H]1C/C=C\CCCC(=O)[O-]
Status: approved, chemically balanced.
Gene Ontology function: GO:0004667 prostaglandin-D synthase activity
Cross-references: MetaCyc PROSTAGLANDIN-D-SYNTHASE-RXN; Reactome R-HSA-2161620.4; Reactome R-HSA-2161701.5; KEGG R02266

Enzymes curated in Swiss-Prot (17 proteins, 14 organisms):
- Bos taurus (Bovine): PTGDS, Prostaglandin-H2 D-isomerase (O02853; experimental; PMID:9510973)
- Gallus gallus (Chicken): HPGDS, Hematopoietic prostaglandin D synthase (O73888; physiological direction left-to-right; experimental; PMID:9657971)
- Homo sapiens (Human): HPGDS, Hematopoietic prostaglandin D synthase (O60760; physiological direction left-to-right; experimental; PMID:10824118, PMID:11672424, PMID:12244105, PMID:12627223, PMID:16547010, PMID:19939518, PMID:9353279, PMID:9425264); PTGDS, Prostaglandin-H2 D-isomerase (P41222; experimental; PMID:20667974)
- Mus musculus (Mouse): Ptgds, Prostaglandin-H2 D-isomerase (O09114; experimental; PMID:17715133, PMID:19546224); Hpgds, Hematopoietic prostaglandin D synthase (Q9JHF7; physiological direction left-to-right; experimental; PMID:10824118)
- Rattus norvegicus (Rat): Hpgds, Hematopoietic prostaglandin D synthase (O35543; physiological direction left-to-right; experimental; PMID:10871602, PMID:11672424, PMID:16547010, PMID:9323136); Ptgds, Prostaglandin-H2 D-isomerase (P22057; experimental; PMID:10387044)
- Canis lupus familiaris (Dog) (Canis familiaris): PTGDS, Prostaglandin-H2 D-isomerase (Q9XS65; by similarity)
- Equus caballus (Horse): PTGDS, Prostaglandin-H2 D-isomerase (O97921; by similarity)
- Felis catus (Cat) (Felis silvestris catus): PTGDS, Prostaglandin-H2 D-isomerase (Q29487; by similarity)
- Gorilla gorilla gorilla (Western lowland gorilla): PTGDS, Prostaglandin-H2 D-isomerase (Q8WNM1; by similarity)
- Macaca fuscata fuscata (Japanese macaque): PTGDS, Prostaglandin-H2 D-isomerase (Q9TUI1; by similarity)
- Ovis aries (Sheep): PTGDS, Prostaglandin-H2 D-isomerase (Q9XSM0; by similarity)
- Pongo pygmaeus (Bornean orangutan): PTGDS, Prostaglandin-H2 D-isomerase (Q8WNM0; by similarity)
- Sus scrofa (Pig): PTGDS, Prostaglandin-H2 D-isomerase (Q29095; by similarity)
- Ursus arctos (Brown bear) (Grizzly bear): PTGDS, Prostaglandin-H2 D-isomerase (Q29562; by similarity)

Literature: PMID:10824118, PMID:20667974, PMID:19546224, PMID:9510973, PMID:9657971, PMID:17715133, PMID:12244105
